In Silico Genomic and Metabolic Atlas of Limosilactobacillus reuteri DSM 20016: An Insight into Human Health
In Silico Genomic and Metabolic Atlas of Limosilactobacillus reuteri DSM 20016: An Insight into Human Health. Paisleigh Smythe, et al. Microorganisms. 2022 Jul;10(7):1341. PMC9320016, F24

The lysine pathway module, adapted from the KEGG database. In green is the proposed gene and pathway according to KEGG and similar strain L. reuteri JCM 1112. With the proposed gene in place, the space between L-aspartate to lysine is completed.

Possible Homo sapiens genes, matched automatically to the figure's text: RPL24, IGKV1D-8, IGKV3D-7, RPL23, IGKV1D-43
